A human signalling or metabolic network element (an asterisk marks a variant)

Definition:
HTT* -| (CREB+TAF4) => PPARGC1A

Steps:
(1) HTT* inhibits (CREB+TAF4) ((CREB3, CREB1, ATF2, ATF6B, CREB3L4, ATF4, CREB3L2, CREB3L3, CREB3L1, CREB5)+TAF4).
(2) (CREB+TAF4) induces expression of PPARGC1A.

Variants:
- 3064v1 (HTT*)  HTT mutation

Genes:
- HTT; huntingtin (GeneID 3064)
- CREB3; cAMP responsive element binding protein 3 (GeneID 10488)
- CREB1; cAMP responsive element binding protein 1 (GeneID 1385)
- ATF2; activating transcription factor 2 (GeneID 1386)
- ATF6B; activating transcription factor 6 beta (GeneID 1388)
- CREB3L4; cAMP responsive element binding protein 3 like 4 (GeneID 148327)
- ATF4; activating transcription factor 4 (GeneID 468)
- CREB3L2; cAMP responsive element binding protein 3 like 2 (GeneID 64764)
- CREB3L3; cAMP responsive element binding protein 3 like 3 (GeneID 84699)
- CREB3L1; cAMP responsive element binding protein 3 like 1 (GeneID 90993)
- CREB5; cAMP responsive element binding protein 5 (GeneID 9586)
- TAF4; TATA-box binding protein associated factor 4 (GeneID 6874)
- PPARGC1A; PPARG coactivator 1 alpha (GeneID 10891)

Name of this network: Mutation-caused aberrant Htt to CREB-mediated transcription
KEGG network element N00981, Homo sapiens
Type: Variant

Network maps:
- Huntington disease (nt06461)

Pathways:
- Huntington disease (hsa05016)

Diseases:
- Huntington disease (H00059)

References:
- Bossy-Wetzel E et al. Mutant huntingtin and mitochondrial dysfunction. Trends Neurosci 31:609-16 (2008) doi:10.1016/j.tins.2008.09.004
- McGill JK and Beal MF. PGC-1alpha, a new therapeutic target in Huntington's disease? Cell 127:465-8 (2006) doi:10.1016/j.cell.2006.10.023
- Paul BD and Snyder SH. Impaired Redox Signaling in Huntington's Disease: Therapeutic Implications. Front Mol Neurosci 12:68 (2019) doi:10.3389/fnmol.2019.00068
- Intihar TA et al. Mitochondrial Dysfunction in Huntington's Disease; Interplay Between HSF1, p53 and PGC-1alpha Transcription Factors. Front Cell Neurosci 13:103 (2019) doi:10.3389/fncel.2019.00103
